Sell: innate immunity interactions
Curated in InnateDB. Organism: Mus musculus.

- Ets1 interacts with Sell (physical association; Sell dna). chromatin immunoprecipitation assays, T cell, T-cell lymphoma cell, PMID 19041738
- Ezr interacts with Sell (physical association). affinity chromatography technology, lymphocyte, lymph node, PMID 11706008
- Irf1 interacts with Sell (physical association; Irf1 dna, Sell dna). chromatin immunoprecipitation assays, T cell, T-cell lymphoma cell, PMID 19041738
- Klf2 interacts with Sell (physical association; Sell dna). chromatin immunoprecipitation assays, T cell, T-cell lymphoma cell, PMID 19041738
- MSN physically interacts with Sell (physical interaction). solid phase assay, PMID 11706008
- Msn interacts with Sell (physical association). affinity chromatography technology, lymphocyte, lymph node, PMID 11706008
- Mzf1 interacts with Sell (physical association; Sell dna). chromatin immunoprecipitation assays, T cell, T-cell lymphoma cell, PMID 19041738
- Sell interacts with Hmgb1 (physical association). affinity chromatography technology, lymphocyte, lymph node, PMID 11706008
- Sell interacts with Prdm1 (physical association; Sell dna). chromatin immunoprecipitation assay, T cell, spleen, PMID 24120360
- Sp1 interacts with Sell (physical association; Sell dna). chromatin immunoprecipitation assays, T cell, T-cell lymphoma cell, PMID 19041738